PHF8 (PHD finger protein 8)
Homo sapiens, OmniPath curated transcription factor targets

Targets, with the resources that list them (1):
- CDC20 (cell division cycle 20): CollecTRI, TRRUST; PMID 23979597
